Pentose and Glucuronate Interconversions in an unnamed organism
Subsystem of Jerby2010_Liver_Metabolism (BioModels MODEL1009150002), a genome-scale metabolic model of an unnamed organism. It holds 9 reactions and 1 gene.

1. UDPglucuronate uridine-diphosphohydrolase, EC 2.4.1.17, 3.2.1
   H2O + UDP-D-glucuronate -> D-Glucuronate + H+ + UDP  (cytoplasm)

2. gulonate dehydrogenase, endoplasmic reticulum, EC 1.1.1.19, 1.1.1.2
   D-Glucuronate + H+ + Nicotinamide adenine dinucleotide phosphate - reduced <-> L-Gulonate + Nicotinamide adenine dinucleotide phosphate  (endoplasmic_reticulum)

3. UDPglucuronate uridine-monophosphohydrolase
   H2O + UDP-D-glucuronate -> D-Glucuronate 1-phosphate + 2 H+ + UMP  (cytoplasm)

4. Glucuronate 1-phosphate phosphatase
   D-Glucuronate 1-phosphate + H2O -> D-Glucuronate + Phosphate  (cytoplasm)

5. L-gulonate 3-dehydrogenase, EC 1.1.1.45
   L-Gulonate + Nicotinamide adenine dinucleotide <-> 3-Dehydro-L-gulonate + H+ + Nicotinamide adenine dinucleotide - reduced  (cytoplasm)

6. dehydro-L-gulonate decarboxylase, EC 4.1.1.34
   3-Dehydro-L-gulonate + H+ <-> CO2 + L-Xylulose  (cytoplasm)

7. L-arabinitol 4-dehydrogenase, EC 1.1.1.12
   L-Arabinitol + Nicotinamide adenine dinucleotide <-> H+ + Nicotinamide adenine dinucleotide - reduced + L-Xylulose  (cytoplasm)

8. xylulose reductase, EC 1.1.1.10
   H+ + Nicotinamide adenine dinucleotide phosphate - reduced + L-Xylulose <-> Nicotinamide adenine dinucleotide phosphate + Xylitol  (cytoplasm)
   Genes: 51181.1

9. xylitol dehydrogenase (D-xyulose-forming)
   Nicotinamide adenine dinucleotide + Xylitol <-> H+ + Nicotinamide adenine dinucleotide - reduced + D-Xylulose  (cytoplasm)